Relations of Homo sapiens TRPC4 in Comparative Toxicogenomics Database, through Pathway Commons
Pathway Commons computed the links between genes from records about chemicals. Many just mean that two genes share a chemical or a treatment in the cited papers.

TRPC4 has its expression controlled by INS [PMID 28628672]; NOG [PMID 27188386].
TRPC4 is affected by (+)-catechin [PMID 24763279]; 3-isobutyl-1-methyl-7H-xanthine [PMID 28628672]; N-methyl-4-phenylpyridinium [PMID 24810058]; Selenium [PMID 19244175]; aflatoxin B1 [PMID 27153756, 27818125]; aristolochic acid A [PMID 33212167]; benzo[a]pyrene [PMID 27901495]; carbachol [PMID 19289841, 29658714]; dexamethasone [PMID 28628672]; dorsomorphin [PMID 27188386]; doxorubicin [PMID 29803840, 30031762]; indometacin [PMID 28628672]; malathion [PMID 37047231]; mercury dibromide [PMID 26272509, 27188386]; p-chloromercuribenzoic acid [PMID 26272509, 27188386]; panobinostat [PMID 26272509, 27188386]; phenylmercury acetate [PMID 26272509, 27188386]; potassium chromate [PMID 22714537]; progesterone [PMID 18070364]; rotenone [PMID 29955902]; sodium arsenite [PMID 34032870, 37682722]; sunitinib [PMID 31533062]; trichostatin A [PMID 24935251, 26272509, 27188386]; valproic acid [PMID 24383497, 24935251, 25979313, 28001369]; vorinostat [PMID 27188386].